buthionine
Homo sapiens, Comparative Toxicogenomics Database, MeSH C042415

Interactions in context:
- buthionine analog promotes the reaction [Arsenic Trioxide results in increased activity of CASP3 protein] (PMID 12750841)

Effects on cell and tissue processes:
- buthionine analog promotes the reaction [Arsenic Trioxide results in increased apoptotic process], in T-Lymphocytes, Cell Line, Tumor (PMID 12750841)
